BioModels MODEL2207280001: Pinto2022 - Hybrid SBML/ANN model (part 1 of 2)

This model picks up an already published mechanistic model by Chassagnole et al. (2001) for the threonine synthesis pathway model of E. coli and turns it into a hybrid model with a deep neural network, fully compatible with the SBML format


Species
- adp: initial 0
- asa: initial 0
- asp: initial 2
- aspp: initial 0
- atp: initial 10
- hs: initial 0
- hsp: initial 0
- nadp: initial 0
- nadph: initial 2
- phos: initial 0
- thr: initial 2

Reactions
1. vak: asp + atp <=> adp + aspp
   modifiers: adp, aspp, asp, atp
   rate = vakr
2. vasd: aspp + nadph <=> asa + nadp + phos
   modifiers: asa, nadp, phos, aspp, nadph
   rate = vasdr
3. vatpase: atp <=> adp + phos
   modifiers: adp, phos, atp
   rate = vatpaser
4. vhdh: asa + nadph <=> hs + nadp
   modifiers: hs, nadp, asa, nadph
   rate = vhdhr
5. vhk: atp + hs <=> adp + hsp
   modifiers: adp, hsp, atp, hs
   rate = vhkr
6. vnadph_endo: nadph <=> nadp
   modifiers: nadp, nadph
   rate = vnadph_endor
7. vtsy: hsp <=> phos + thr
   modifiers: phos, thr, hsp
   rate = vtsyr

Rules and equations
- vakr = w91 * tanh(w61 * tanh(w1 * adp / 5 + w6 * asa / 0.1 + w11 * asp / 3 + w16 * aspp / 0.01 + w21 * atp / 15 + w26 * hs / 0.3 + w31 * hsp / 0.15 + w36 * nadp / 2 + w41 * nadph / 3 + w46 * phos / 5 + w51 * thr / 3 + w56) + w66 * tanh(w2 * adp / 5 + w7 * asa / 0.1 + w12 * asp / 3 + w17 * aspp / 0.01 + w22 * atp / 15 + w27 * hs / 0.3 + w32 * hsp / 0.15 + w37 * nadp / 2 + w42 * nadph / 3 + w47 * phos / 5 + w52 * thr / 3 + w57) + w71 * tanh(w3 * adp / 5 + w8 * asa / 0.1 + w13 * asp / 3 + w18 * aspp / 0.01 + w23 * atp / 15 + w28 * hs / 0.3 + w33 * hsp / 0.15 + w38 * nadp / 2 + w43 * nadph / 3 + w48 * phos / 5 + w53 * thr / 3 + w58) + w76 * tanh(w4 * adp / 5 + w9 * asa / 0.1 + w14 * asp / 3 + w19 * aspp / 0.01 + w24 * atp / 15 + w29 * hs / 0.3 + w34 * hsp / 0.15 + w39 * nadp / 2 + w44 * nadph / 3 + w49 * phos / 5 + w54 * thr / 3 + w59) + w81 * tanh(w5 * adp / 5 + w10 * asa / 0.1 + w15 * asp / 3 + w20 * aspp / 0.01 + w25 * atp / 15 + w30 * hs / 0.3 + w35 * hsp / 0.15 + w40 * nadp / 2 + w45 * nadph / 3 + w50 * phos / 5 + w55 * thr / 3 + w60) + w86) + w98 * tanh(w62 * tanh(w1 * adp / 5 + w6 * asa / 0.1 + w11 * asp / 3 + w16 * aspp / 0.01 + w21 * atp / 15 + w26 * hs / 0.3 + w31 * hsp / 0.15 + w36 * nadp / 2 + w41 * nadph / 3 + w46 * phos / 5 + w51 * thr / 3 + w56) + w67 * tanh(w2 * adp / 5 + w7 * asa / 0.1 + w12 * asp / 3 + w17 * aspp / 0.01 + w22 * atp / 15 + w27 * hs / 0.3 + w32 * hsp / 0.15 + w37 * nadp / 2 + w42 * nadph / 3 + w47 * phos / 5 + w52 * thr / 3 + w57) + w72 * tanh(w3 * adp / 5 + w8 * asa / 0.1 + w13 * asp / 3 + w18 * aspp / 0.01 + w23 * atp / 15 + w28 * hs / 0.3 + w33 * hsp / 0.15 + w38 * nadp / 2 + w43 * nadph / 3 + w48 * phos / 5 + w53 * thr / 3 + w58) + w77 * tanh(w4 * adp / 5 + w9 * asa / 0.1 + w14 * asp / 3 + w19 * aspp / 0.01 + w24 * atp / 15 + w29 * hs / 0.3 + w34 * hsp / 0.15 + w39 * nadp / 2 + w44 * nadph / 3 + w49 * phos / 5 + w54 * thr / 3 + w59) + w82 * tanh(w5 * adp / 5 + w10 * asa / 0.1 + w15 * asp / 3 + w20 * aspp / 0.01 + w25 * atp / 15 + w30 * hs / 0.3 + w35 * hsp / 0.15 + w40 * nadp / 2 + w45 * nadph / 3 + w50 * phos / 5 + w55 * thr / 3 + w60) + w87) + w105 * tanh(w63 * tanh(w1 * adp / 5 + w6 * asa / 0.1 + w11 * asp / 3 + w16 * aspp / 0.01 + w21 * atp / 15 + w26 * hs / 0.3 + w31 * hsp / 0.15 + w36 * nadp / 2 + w41 * nadph / 3 + w46 * phos / 5 + w51 * thr / 3 + w56) + w68 * tanh(w2 * adp / 5 + w7 * asa / 0.1 + w12 * asp / 3 + w17 * aspp / 0.01 + w22 * atp / 15 + w27 * hs / 0.3 + w32 * hsp / 0.15 + w37 * nadp / 2 + w42 * nadph / 3 + w47 * phos / 5 + w52 * thr / 3 + w57) + w73 * tanh(w3 * adp / 5 + w8 * asa / 0.1 + w13 * asp / 3 + w18 * aspp / 0.01 + w23 * atp / 15 + w28 * hs / 0.3 + w33 * hsp / 0.15 + w38 * nadp / 2 + w43 * nadph / 3 + w48 * phos / 5 + w53 * thr / 3 + w58) + w78 * tanh(w4 * adp / 5 + w9 * asa / 0.1 + w14 * asp / 3 + w19 * aspp / 0.01 + w24 * atp / 15 + w29 * hs / 0.3 + w34 * hsp / 0.15 + w39 * nadp / 2 + w44 * nadph / 3 + w49 * phos / 5 + w54 * thr / 3 + w59) + w83 * tanh(w5 * adp / 5 + w10 * asa / 0.1 + w15 * asp / 3 + w20 * aspp / 0.01 + w25 * atp / 15 + w30 * hs / 0.3 + w35 * hsp / 0.15 + w40 * nadp / 2 + w45 * nadph / 3 + w50 * phos / 5 + w55 * thr / 3 + w60) + w88) + w112 * tanh(w64 * tanh(w1 * adp / 5 + w6 * asa / 0.1 + w11 * asp / 3 + w16 * aspp / 0.01 + w21 * atp / 15 + w26 * hs / 0.3 + w31 * hsp / 0.15 + w36 * nadp / 2 + w41 * nadph / 3 + w46 * phos / 5 + w51 * thr / 3 + w56) + w69 * tanh(w2 * adp / 5 + w7 * asa / 0.1 + w12 * asp / 3 + w17 * aspp / 0.01 + w22 * atp / 15 + w27 * hs / 0.3 + w32 * hsp / 0.15 + w37 * nadp / 2 + w42 * nadph / 3 + w47 * phos / 5 + w52 * thr / 3 + w57) + w74 * tanh(w3 * adp / 5 + w8 * asa / 0.1 + w13 * asp / 3 + w18 * aspp / 0.01 + w23 * atp / 15 + w28 * hs / 0.3 + w33 * hsp / 0.15 + w38 * nadp / 2 + w43 * nadph / 3 + w48 * phos / 5 + w53 * thr / 3 + w58) + w79 * tanh(w4 * adp / 5 + w9 * asa / 0.1 + w14 * asp / 3 + w19 * aspp / 0.01 + w24 * atp / 15 + w29 * hs / 0.3 + w34 * hsp / 0.15 + w39 * nadp / 2 + w44 * nadph / 3 + w49 * phos / 5 + w54 * thr / 3 + w59) + w84 * tanh(w5 * adp / 5 + w10 * asa / 0.1 + w15 * asp / 3 + w20 * aspp / 0.01 + w25 * atp / 15 + w30 * hs / 0.3 + w35 * hsp / 0.15 + w40 * nadp / 2 + w45 * nadph / 3 + w50 * phos / 5 + w55 * thr / 3 + w60) + w89) + w119 * tanh(w65 * tanh(w1 * adp / 5 + w6 * asa / 0.1 + w11 * asp / 3 + w16 * aspp / 0.01 + w21 * atp / 15 + w26 * hs / 0.3 + w31 * hsp / 0.15 + w36 * nadp / 2 + w41 * nadph / 3 + w46 * phos / 5 + w51 * thr / 3 + w56) + w70 * tanh(w2 * adp / 5 + w7 * asa / 0.1 + w12 * asp / 3 + w17 * aspp / 0.01 + w22 * atp / 15 + w27 * hs / 0.3 + w32 * hsp / 0.15 + w37 * nadp / 2 + w42 * nadph / 3 + w47 * phos / 5 + w52 * thr / 3 + w57) + w75 * tanh(w3 * adp / 5 + w8 * asa / 0.1 + w13 * asp / 3 + w18 * aspp / 0.01 + w23 * atp / 15 + w28 * hs / 0.3 + w33 * hsp / 0.15 + w38 * nadp / 2 + w43 * nadph / 3 + w48 * phos / 5 + w53 * thr / 3 + w58) + w80 * tanh(w4 * adp / 5 + w9 * asa / 0.1 + w14 * asp / 3 + w19 * aspp / 0.01 + w24 * atp / 15 + w29 * hs / 0.3 + w34 * hsp / 0.15 + w39 * nadp / 2 + w44 * nadph / 3 + w49 * phos / 5 + w54 * thr / 3 + w59) + w85 * tanh(w5 * adp / 5 + w10 * asa / 0.1 + w15 * asp / 3 + w20 * aspp / 0.01 + w25 * atp / 15 + w30 * hs / 0.3 + w35 * hsp / 0.15 + w40 * nadp / 2 + w45 * nadph / 3 + w50 * phos / 5 + w55 * thr / 3 + w60) + w90) + w126
- vasdr = w92 * tanh(w61 * tanh(w1 * adp / 5 + w6 * asa / 0.1 + w11 * asp / 3 + w16 * aspp / 0.01 + w21 * atp / 15 + w26 * hs / 0.3 + w31 * hsp / 0.15 + w36 * nadp / 2 + w41 * nadph / 3 + w46 * phos / 5 + w51 * thr / 3 + w56) + w66 * tanh(w2 * adp / 5 + w7 * asa / 0.1 + w12 * asp / 3 + w17 * aspp / 0.01 + w22 * atp / 15 + w27 * hs / 0.3 + w32 * hsp / 0.15 + w37 * nadp / 2 + w42 * nadph / 3 + w47 * phos / 5 + w52 * thr / 3 + w57) + w71 * tanh(w3 * adp / 5 + w8 * asa / 0.1 + w13 * asp / 3 + w18 * aspp / 0.01 + w23 * atp / 15 + w28 * hs / 0.3 + w33 * hsp / 0.15 + w38 * nadp / 2 + w43 * nadph / 3 + w48 * phos / 5 + w53 * thr / 3 + w58) + w76 * tanh(w4 * adp / 5 + w9 * asa / 0.1 + w14 * asp / 3 + w19 * aspp / 0.01 + w24 * atp / 15 + w29 * hs / 0.3 + w34 * hsp / 0.15 + w39 * nadp / 2 + w44 * nadph / 3 + w49 * phos / 5 + w54 * thr / 3 + w59) + w81 * tanh(w5 * adp / 5 + w10 * asa / 0.1 + w15 * asp / 3 + w20 * aspp / 0.01 + w25 * atp / 15 + w30 * hs / 0.3 + w35 * hsp / 0.15 + w40 * nadp / 2 + w45 * nadph / 3 + w50 * phos / 5 + w55 * thr / 3 + w60) + w86) + w99 * tanh(w62 * tanh(w1 * adp / 5 + w6 * asa / 0.1 + w11 * asp / 3 + w16 * aspp / 0.01 + w21 * atp / 15 + w26 * hs / 0.3 + w31 * hsp / 0.15 + w36 * nadp / 2 + w41 * nadph / 3 + w46 * phos / 5 + w51 * thr / 3 + w56) + w67 * tanh(w2 * adp / 5 + w7 * asa / 0.1 + w12 * asp / 3 + w17 * aspp / 0.01 + w22 * atp / 15 + w27 * hs / 0.3 + w32 * hsp / 0.15 + w37 * nadp / 2 + w42 * nadph / 3 + w47 * phos / 5 + w52 * thr / 3 + w57) + w72 * tanh(w3 * adp / 5 + w8 * asa / 0.1 + w13 * asp / 3 + w18 * aspp / 0.01 + w23 * atp / 15 + w28 * hs / 0.3 + w33 * hsp / 0.15 + w38 * nadp / 2 + w43 * nadph / 3 + w48 * phos / 5 + w53 * thr / 3 + w58) + w77 * tanh(w4 * adp / 5 + w9 * asa / 0.1 + w14 * asp / 3 + w19 * aspp / 0.01 + w24 * atp / 15 + w29 * hs / 0.3 + w34 * hsp / 0.15 + w39 * nadp / 2 + w44 * nadph / 3 + w49 * phos / 5 + w54 * thr / 3 + w59) + w82 * tanh(w5 * adp / 5 + w10 * asa / 0.1 + w15 * asp / 3 + w20 * aspp / 0.01 + w25 * atp / 15 + w30 * hs / 0.3 + w35 * hsp / 0.15 + w40 * nadp / 2 + w45 * nadph / 3 + w50 * phos / 5 + w55 * thr / 3 + w60) + w87) + w106 * tanh(w63 * tanh(w1 * adp / 5 + w6 * asa / 0.1 + w11 * asp / 3 + w16 * aspp / 0.01 + w21 * atp / 15 + w26 * hs / 0.3 + w31 * hsp / 0.15 + w36 * nadp / 2 + w41 * nadph / 3 + w46 * phos / 5 + w51 * thr / 3 + w56) + w68 * tanh(w2 * adp / 5 + w7 * asa / 0.1 + w12 * asp / 3 + w17 * aspp / 0.01 + w22 * atp / 15 + w27 * hs / 0.3 + w32 * hsp / 0.15 + w37 * nadp / 2 + w42 * nadph / 3 + w47 * phos / 5 + w52 * thr / 3 + w57) + w73 * tanh(w3 * adp / 5 + w8 * asa / 0.1 + w13 * asp / 3 + w18 * aspp / 0.01 + w23 * atp / 15 + w28 * hs / 0.3 + w33 * hsp / 0.15 + w38 * nadp / 2 + w43 * nadph / 3 + w48 * phos / 5 + w53 * thr / 3 + w58) + w78 * tanh(w4 * adp / 5 + w9 * asa / 0.1 + w14 * asp / 3 + w19 * aspp / 0.01 + w24 * atp / 15 + w29 * hs / 0.3 + w34 * hsp / 0.15 + w39 * nadp / 2 + w44 * nadph / 3 + w49 * phos / 5 + w54 * thr / 3 + w59) + w83 * tanh(w5 * adp / 5 + w10 * asa / 0.1 + w15 * asp / 3 + w20 * aspp / 0.01 + w25 * atp / 15 + w30 * hs / 0.3 + w35 * hsp / 0.15 + w40 * nadp / 2 + w45 * nadph / 3 + w50 * phos / 5 + w55 * thr / 3 + w60) + w88) + w113 * tanh(w64 * tanh(w1 * adp / 5 + w6 * asa / 0.1 + w11 * asp / 3 + w16 * aspp / 0.01 + w21 * atp / 15 + w26 * hs / 0.3 + w31 * hsp / 0.15 + w36 * nadp / 2 + w41 * nadph / 3 + w46 * phos / 5 + w51 * thr / 3 + w56) + w69 * tanh(w2 * adp / 5 + w7 * asa / 0.1 + w12 * asp / 3 + w17 * aspp / 0.01 + w22 * atp / 15 + w27 * hs / 0.3 + w32 * hsp / 0.15 + w37 * nadp / 2 + w42 * nadph / 3 + w47 * phos / 5 + w52 * thr / 3 + w57) + w74 * tanh(w3 * adp / 5 + w8 * asa / 0.1 + w13 * asp / 3 + w18 * aspp / 0.01 + w23 * atp / 15 + w28 * hs / 0.3 + w33 * hsp / 0.15 + w38 * nadp / 2 + w43 * nadph / 3 + w48 * phos / 5 + w53 * thr / 3 + w58) + w79 * tanh(w4 * adp / 5 + w9 * asa / 0.1 + w14 * asp / 3 + w19 * aspp / 0.01 + w24 * atp / 15 + w29 * hs / 0.3 + w34 * hsp / 0.15 + w39 * nadp / 2 + w44 * nadph / 3 + w49 * phos / 5 + w54 * thr / 3 + w59) + w84 * tanh(w5 * adp / 5 + w10 * asa / 0.1 + w15 * asp / 3 + w20 * aspp / 0.01 + w25 * atp / 15 + w30 * hs / 0.3 + w35 * hsp / 0.15 + w40 * nadp / 2 + w45 * nadph / 3 + w50 * phos / 5 + w55 * thr / 3 + w60) + w89) + w120 * tanh(w65 * tanh(w1 * adp / 5 + w6 * asa / 0.1 + w11 * asp / 3 + w16 * aspp / 0.01 + w21 * atp / 15 + w26 * hs / 0.3 + w31 * hsp / 0.15 + w36 * nadp / 2 + w41 * nadph / 3 + w46 * phos / 5 + w51 * thr / 3 + w56) + w70 * tanh(w2 * adp / 5 + w7 * asa / 0.1 + w12 * asp / 3 + w17 * aspp / 0.01 + w22 * atp / 15 + w27 * hs / 0.3 + w32 * hsp / 0.15 + w37 * nadp / 2 + w42 * nadph / 3 + w47 * phos / 5 + w52 * thr / 3 + w57) + w75 * tanh(w3 * adp / 5 + w8 * asa / 0.1 + w13 * asp / 3 + w18 * aspp / 0.01 + w23 * atp / 15 + w28 * hs / 0.3 + w33 * hsp / 0.15 + w38 * nadp / 2 + w43 * nadph / 3 + w48 * phos / 5 + w53 * thr / 3 + w58) + w80 * tanh(w4 * adp / 5 + w9 * asa / 0.1 + w14 * asp / 3 + w19 * aspp / 0.01 + w24 * atp / 15 + w29 * hs / 0.3 + w34 * hsp / 0.15 + w39 * nadp / 2 + w44 * nadph / 3 + w49 * phos / 5 + w54 * thr / 3 + w59) + w85 * tanh(w5 * adp / 5 + w10 * asa / 0.1 + w15 * asp / 3 + w20 * aspp / 0.01 + w25 * atp / 15 + w30 * hs / 0.3 + w35 * hsp / 0.15 + w40 * nadp / 2 + w45 * nadph / 3 + w50 * phos / 5 + w55 * thr / 3 + w60) + w90) + w127
- vatpaser = w93 * tanh(w61 * tanh(w1 * adp / 5 + w6 * asa / 0.1 + w11 * asp / 3 + w16 * aspp / 0.01 + w21 * atp / 15 + w26 * hs / 0.3 + w31 * hsp / 0.15 + w36 * nadp / 2 + w41 * nadph / 3 + w46 * phos / 5 + w51 * thr / 3 + w56) + w66 * tanh(w2 * adp / 5 + w7 * asa / 0.1 + w12 * asp / 3 + w17 * aspp / 0.01 + w22 * atp / 15 + w27 * hs / 0.3 + w32 * hsp / 0.15 + w37 * nadp / 2 + w42 * nadph / 3 + w47 * phos / 5 + w52 * thr / 3 + w57) + w71 * tanh(w3 * adp / 5 + w8 * asa / 0.1 + w13 * asp / 3 + w18 * aspp / 0.01 + w23 * atp / 15 + w28 * hs / 0.3 + w33 * hsp / 0.15 + w38 * nadp / 2 + w43 * nadph / 3 + w48 * phos / 5 + w53 * thr / 3 + w58) + w76 * tanh(w4 * adp / 5 + w9 * asa / 0.1 + w14 * asp / 3 + w19 * aspp / 0.01 + w24 * atp / 15 + w29 * hs / 0.3 + w34 * hsp / 0.15 + w39 * nadp / 2 + w44 * nadph / 3 + w49 * phos / 5 + w54 * thr / 3 + w59) + w81 * tanh(w5 * adp / 5 + w10 * asa / 0.1 + w15 * asp / 3 + w20 * aspp / 0.01 + w25 * atp / 15 + w30 * hs / 0.3 + w35 * hsp / 0.15 + w40 * nadp / 2 + w45 * nadph / 3 + w50 * phos / 5 + w55 * thr / 3 + w60) + w86) + w100 * tanh(w62 * tanh(w1 * adp / 5 + w6 * asa / 0.1 + w11 * asp / 3 + w16 * aspp / 0.01 + w21 * atp / 15 + w26 * hs / 0.3 + w31 * hsp / 0.15 + w36 * nadp / 2 + w41 * nadph / 3 + w46 * phos / 5 + w51 * thr / 3 + w56) + w67 * tanh(w2 * adp / 5 + w7 * asa / 0.1 + w12 * asp / 3 + w17 * aspp / 0.01 + w22 * atp / 15 + w27 * hs / 0.3 + w32 * hsp / 0.15 + w37 * nadp / 2 + w42 * nadph / 3 + w47 * phos / 5 + w52 * thr / 3 + w57) + w72 * tanh(w3 * adp / 5 + w8 * asa / 0.1 + w13 * asp / 3 + w18 * aspp / 0.01 + w23 * atp / 15 + w28 * hs / 0.3 + w33 * hsp / 0.15 + w38 * nadp / 2 + w43 * nadph / 3 + w48 * phos / 5 + w53 * thr / 3 + w58) + w77 * tanh(w4 * adp / 5 + w9 * asa / 0.1 + w14 * asp / 3 + w19 * aspp / 0.01 + w24 * atp / 15 + w29 * hs / 0.3 + w34 * hsp / 0.15 + w39 * nadp / 2 + w44 * nadph / 3 + w49 * phos / 5 + w54 * thr / 3 + w59) + w82 * tanh(w5 * adp / 5 + w10 * asa / 0.1 + w15 * asp / 3 + w20 * aspp / 0.01 + w25 * atp / 15 + w30 * hs / 0.3 + w35 * hsp / 0.15 + w40 * nadp / 2 + w45 * nadph / 3 + w50 * phos / 5 + w55 * thr / 3 + w60) + w87) + w107 * tanh(w63 * tanh(w1 * adp / 5 + w6 * asa / 0.1 + w11 * asp / 3 + w16 * aspp / 0.01 + w21 * atp / 15 + w26 * hs / 0.3 + w31 * hsp / 0.15 + w36 * nadp / 2 + w41 * nadph / 3 + w46 * phos / 5 + w51 * thr / 3 + w56) + w68 * tanh(w2 * adp / 5 + w7 * asa / 0.1 + w12 * asp / 3 + w17 * aspp / 0.01 + w22 * atp / 15 + w27 * hs / 0.3 + w32 * hsp / 0.15 + w37 * nadp / 2 + w42 * nadph / 3 + w47 * phos / 5 + w52 * thr / 3 + w57) + w73 * tanh(w3 * adp / 5 + w8 * asa / 0.1 + w13 * asp / 3 + w18 * aspp / 0.01 + w23 * atp / 15 + w28 * hs / 0.3 + w33 * hsp / 0.15 + w38 * nadp / 2 + w43 * nadph / 3 + w48 * phos / 5 + w53 * thr / 3 + w58) + w78 * tanh(w4 * adp / 5 + w9 * asa / 0.1 + w14 * asp / 3 + w19 * aspp / 0.01 + w24 * atp / 15 + w29 * hs / 0.3 + w34 * hsp / 0.15 + w39 * nadp / 2 + w44 * nadph / 3 + w49 * phos / 5 + w54 * thr / 3 + w59) + w83 * tanh(w5 * adp / 5 + w10 * asa / 0.1 + w15 * asp / 3 + w20 * aspp / 0.01 + w25 * atp / 15 + w30 * hs / 0.3 + w35 * hsp / 0.15 + w40 * nadp / 2 + w45 * nadph / 3 + w50 * phos / 5 + w55 * thr / 3 + w60) + w88) + w114 * tanh(w64 * tanh(w1 * adp / 5 + w6 * asa / 0.1 + w11 * asp / 3 + w16 * aspp / 0.01 + w21 * atp / 15 + w26 * hs / 0.3 + w31 * hsp / 0.15 + w36 * nadp / 2 + w41 * nadph / 3 + w46 * phos / 5 + w51 * thr / 3 + w56) + w69 * tanh(w2 * adp / 5 + w7 * asa / 0.1 + w12 * asp / 3 + w17 * aspp / 0.01 + w22 * atp / 15 + w27 * hs / 0.3 + w32 * hsp / 0.15 + w37 * nadp / 2 + w42 * nadph / 3 + w47 * phos / 5 + w52 * thr / 3 + w57) + w74 * tanh(w3 * adp / 5 + w8 * asa / 0.1 + w13 * asp / 3 + w18 * aspp / 0.01 + w23 * atp / 15 + w28 * hs / 0.3 + w33 * hsp / 0.15 + w38 * nadp / 2 + w43 * nadph / 3 + w48 * phos / 5 + w53 * thr / 3 + w58) + w79 * tanh(w4 * adp / 5 + w9 * asa / 0.1 + w14 * asp / 3 + w19 * aspp / 0.01 + w24 * atp / 15 + w29 * hs / 0.3 + w34 * hsp / 0.15 + w39 * nadp / 2 + w44 * nadph / 3 + w49 * phos / 5 + w54 * thr / 3 + w59) + w84 * tanh(w5 * adp / 5 + w10 * asa / 0.1 + w15 * asp / 3 + w20 * aspp / 0.01 + w25 * atp / 15 + w30 * hs / 0.3 + w35 * hsp / 0.15 + w40 * nadp / 2 + w45 * nadph / 3 + w50 * phos / 5 + w55 * thr / 3 + w60) + w89) + w121 * tanh(w65 * tanh(w1 * adp / 5 + w6 * asa / 0.1 + w11 * asp / 3 + w16 * aspp / 0.01 + w21 * atp / 15 + w26 * hs / 0.3 + w31 * hsp / 0.15 + w36 * nadp / 2 + w41 * nadph / 3 + w46 * phos / 5 + w51 * thr / 3 + w56) + w70 * tanh(w2 * adp / 5 + w7 * asa / 0.1 + w12 * asp / 3 + w17 * aspp / 0.01 + w22 * atp / 15 + w27 * hs / 0.3 + w32 * hsp / 0.15 + w37 * nadp / 2 + w42 * nadph / 3 + w47 * phos / 5 + w52 * thr / 3 + w57) + w75 * tanh(w3 * adp / 5 + w8 * asa / 0.1 + w13 * asp / 3 + w18 * aspp / 0.01 + w23 * atp / 15 + w28 * hs / 0.3 + w33 * hsp / 0.15 + w38 * nadp / 2 + w43 * nadph / 3 + w48 * phos / 5 + w53 * thr / 3 + w58) + w80 * tanh(w4 * adp / 5 + w9 * asa / 0.1 + w14 * asp / 3 + w19 * aspp / 0.01 + w24 * atp / 15 + w29 * hs / 0.3 + w34 * hsp / 0.15 + w39 * nadp / 2 + w44 * nadph / 3 + w49 * phos / 5 + w54 * thr / 3 + w59) + w85 * tanh(w5 * adp / 5 + w10 * asa / 0.1 + w15 * asp / 3 + w20 * aspp / 0.01 + w25 * atp / 15 + w30 * hs / 0.3 + w35 * hsp / 0.15 + w40 * nadp / 2 + w45 * nadph / 3 + w50 * phos / 5 + w55 * thr / 3 + w60) + w90) + w128
- vhdhr = w94 * tanh(w61 * tanh(w1 * adp / 5 + w6 * asa / 0.1 + w11 * asp / 3 + w16 * aspp / 0.01 + w21 * atp / 15 + w26 * hs / 0.3 + w31 * hsp / 0.15 + w36 * nadp / 2 + w41 * nadph / 3 + w46 * phos / 5 + w51 * thr / 3 + w56) + w66 * tanh(w2 * adp / 5 + w7 * asa / 0.1 + w12 * asp / 3 + w17 * aspp / 0.01 + w22 * atp / 15 + w27 * hs / 0.3 + w32 * hsp / 0.15 + w37 * nadp / 2 + w42 * nadph / 3 + w47 * phos / 5 + w52 * thr / 3 + w57) + w71 * tanh(w3 * adp / 5 + w8 * asa / 0.1 + w13 * asp / 3 + w18 * aspp / 0.01 + w23 * atp / 15 + w28 * hs / 0.3 + w33 * hsp / 0.15 + w38 * nadp / 2 + w43 * nadph / 3 + w48 * phos / 5 + w53 * thr / 3 + w58) + w76 * tanh(w4 * adp / 5 + w9 * asa / 0.1 + w14 * asp / 3 + w19 * aspp / 0.01 + w24 * atp / 15 + w29 * hs / 0.3 + w34 * hsp / 0.15 + w39 * nadp / 2 + w44 * nadph / 3 + w49 * phos / 5 + w54 * thr / 3 + w59) + w81 * tanh(w5 * adp / 5 + w10 * asa / 0.1 + w15 * asp / 3 + w20 * aspp / 0.01 + w25 * atp / 15 + w30 * hs / 0.3 + w35 * hsp / 0.15 + w40 * nadp / 2 + w45 * nadph / 3 + w50 * phos / 5 + w55 * thr / 3 + w60) + w86) + w101 * tanh(w62 * tanh(w1 * adp / 5 + w6 * asa / 0.1 + w11 * asp / 3 + w16 * aspp / 0.01 + w21 * atp / 15 + w26 * hs / 0.3 + w31 * hsp / 0.15 + w36 * nadp / 2 + w41 * nadph / 3 + w46 * phos / 5 + w51 * thr / 3 + w56) + w67 * tanh(w2 * adp / 5 + w7 * asa / 0.1 + w12 * asp / 3 + w17 * aspp / 0.01 + w22 * atp / 15 + w27 * hs / 0.3 + w32 * hsp / 0.15 + w37 * nadp / 2 + w42 * nadph / 3 + w47 * phos / 5 + w52 * thr / 3 + w57) + w72 * tanh(w3 * adp / 5 + w8 * asa / 0.1 + w13 * asp / 3 + w18 * aspp / 0.01 + w23 * atp / 15 + w28 * hs / 0.3 + w33 * hsp / 0.15 + w38 * nadp / 2 + w43 * nadph / 3 + w48 * phos / 5 + w53 * thr / 3 + w58) + w77 * tanh(w4 * adp / 5 + w9 * asa / 0.1 + w14 * asp / 3 + w19 * aspp / 0.01 + w24 * atp / 15 + w29 * hs / 0.3 + w34 * hsp / 0.15 + w39 * nadp / 2 + w44 * nadph / 3 + w49 * phos / 5 + w54 * thr / 3 + w59) + w82 * tanh(w5 * adp / 5 + w10 * asa / 0.1 + w15 * asp / 3 + w20 * aspp / 0.01 + w25 * atp / 15 + w30 * hs / 0.3 + w35 * hsp / 0.15 + w40 * nadp / 2 + w45 * nadph / 3 + w50 * phos / 5 + w55 * thr / 3 + w60) + w87) + w108 * tanh(w63 * tanh(w1 * adp / 5 + w6 * asa / 0.1 + w11 * asp / 3 + w16 * aspp / 0.01 + w21 * atp / 15 + w26 * hs / 0.3 + w31 * hsp / 0.15 + w36 * nadp / 2 + w41 * nadph / 3 + w46 * phos / 5 + w51 * thr / 3 + w56) + w68 * tanh(w2 * adp / 5 + w7 * asa / 0.1 + w12 * asp / 3 + w17 * aspp / 0.01 + w22 * atp / 15 + w27 * hs / 0.3 + w32 * hsp / 0.15 + w37 * nadp / 2 + w42 * nadph / 3 + w47 * phos / 5 + w52 * thr / 3 + w57) + w73 * tanh(w3 * adp / 5 + w8 * asa / 0.1 + w13 * asp / 3 + w18 * aspp / 0.01 + w23 * atp / 15 + w28 * hs / 0.3 + w33 * hsp / 0.15 + w38 * nadp / 2 + w43 * nadph / 3 + w48 * phos / 5 + w53 * thr / 3 + w58) + w78 * tanh(w4 * adp / 5 + w9 * asa / 0.1 + w14 * asp / 3 + w19 * aspp / 0.01 + w24 * atp / 15 + w29 * hs / 0.3 + w34 * hsp / 0.15 + w39 * nadp / 2 + w44 * nadph / 3 + w49 * phos / 5 + w54 * thr / 3 + w59) + w83 * tanh(w5 * adp / 5 + w10 * asa / 0.1 + w15 * asp / 3 + w20 * aspp / 0.01 + w25 * atp / 15 + w30 * hs / 0.3 + w35 * hsp / 0.15 + w40 * nadp / 2 + w45 * nadph / 3 + w50 * phos / 5 + w55 * thr / 3 + w60) + w88) + w115 * tanh(w64 * tanh(w1 * adp / 5 + w6 * asa / 0.1 + w11 * asp / 3 + w16 * aspp / 0.01 + w21 * atp / 15 + w26 * hs / 0.3 + w31 * hsp / 0.15 + w36 * nadp / 2 + w41 * nadph / 3 + w46 * phos / 5 + w51 * thr / 3 + w56) + w69 * tanh(w2 * adp / 5 + w7 * asa / 0.1 + w12 * asp / 3 + w17 * aspp / 0.01 + w22 * atp / 15 + w27 * hs / 0.3 + w32 * hsp / 0.15 + w37 * nadp / 2 + w42 * nadph / 3 + w47 * phos / 5 + w52 * thr / 3 + w57) + w74 * tanh(w3 * adp / 5 + w8 * asa / 0.1 + w13 * asp / 3 + w18 * aspp / 0.01 + w23 * atp / 15 + w28 * hs / 0.3 + w33 * hsp / 0.15 + w38 * nadp / 2 + w43 * nadph / 3 + w48 * phos / 5 + w53 * thr / 3 + w58) + w79 * tanh(w4 * adp / 5 + w9 * asa / 0.1 + w14 * asp / 3 + w19 * aspp / 0.01 + w24 * atp / 15 + w29 * hs / 0.3 + w34 * hsp / 0.15 + w39 * nadp / 2 + w44 * nadph / 3 + w49 * phos / 5 + w54 * thr / 3 + w59) + w84 * tanh(w5 * adp / 5 + w10 * asa / 0.1 + w15 * asp / 3 + w20 * aspp / 0.01 + w25 * atp / 15 + w30 * hs / 0.3 + w35 * hsp / 0.15 + w40 * nadp / 2 + w45 * nadph / 3 + w50 * phos / 5 + w55 * thr / 3 + w60) + w89) + w122 * tanh(w65 * tanh(w1 * adp / 5 + w6 * asa / 0.1 + w11 * asp / 3 + w16 * aspp / 0.01 + w21 * atp / 15 + w26 * hs / 0.3 + w31 * hsp / 0.15 + w36 * nadp / 2 + w41 * nadph / 3 + w46 * phos / 5 + w51 * thr / 3 + w56) + w70 * tanh(w2 * adp / 5 + w7 * asa / 0.1 + w12 * asp / 3 + w17 * aspp / 0.01 + w22 * atp / 15 + w27 * hs / 0.3 + w32 * hsp / 0.15 + w37 * nadp / 2 + w42 * nadph / 3 + w47 * phos / 5 + w52 * thr / 3 + w57) + w75 * tanh(w3 * adp / 5 + w8 * asa / 0.1 + w13 * asp / 3 + w18 * aspp / 0.01 + w23 * atp / 15 + w28 * hs / 0.3 + w33 * hsp / 0.15 + w38 * nadp / 2 + w43 * nadph / 3 + w48 * phos / 5 + w53 * thr / 3 + w58) + w80 * tanh(w4 * adp / 5 + w9 * asa / 0.1 + w14 * asp / 3 + w19 * aspp / 0.01 + w24 * atp / 15 + w29 * hs / 0.3 + w34 * hsp / 0.15 + w39 * nadp / 2 + w44 * nadph / 3 + w49 * phos / 5 + w54 * thr / 3 + w59) + w85 * tanh(w5 * adp / 5 + w10 * asa / 0.1 + w15 * asp / 3 + w20 * aspp / 0.01 + w25 * atp / 15 + w30 * hs / 0.3 + w35 * hsp / 0.15 + w40 * nadp / 2 + w45 * nadph / 3 + w50 * phos / 5 + w55 * thr / 3 + w60) + w90) + w129